Organism: Mus musculus

Receptors in cell-cell communication lists:
1. Ccr1 (C-C chemokine receptor type 1): listed by Baccin 2020, CellChatDB v2, CellTalkDB, ConnectomeDB2025, OmniPath ligrecextra; CCL signalling; secreted signaling; KEGG: mmu04060; stimulation; Chemokine; secreted ligand; curators' verdict: correct; PMID 12397598, 20616008, 9558365, 12381680, 22633458, 9886417, 10660125, 10699158, 16304045
2. Adra2a (Alpha-2A adrenergic receptor): listed by OmniPath ligrecextra
3. Ccr1l1 (C-C chemokine receptor 1-like protein 1): listed by CellChatDB v2; CCL signalling; secreted signaling; KEGG: mmu04060
4. Fpr-s1 (Formyl peptide receptor-related sequence 1): listed by OmniPath ligrecextra; PMID 22633458, 29637711
5. Fpr2 (Formyl peptide receptor 2): listed by OmniPath ligrecextra; PMID 22633458, 29637711
6. G5E8D5: listed by OmniPath ligrecextra
7. Mtnr1a (Melatonin receptor type 1A): listed by OmniPath ligrecextra

Ligand: Ccl9
Protein name: C-C motif chemokine 9